Poly Adenosine Diphosphate Ribose
Homo sapiens, Comparative Toxicogenomics Database, MeSH D011064

Poly Adenosine Diphosphate Ribose binds to protein:
- PARP1 (PMID 27694308)

Interactions in context:
- ERCC6 gene mutant form results in increased abundance of Poly Adenosine Diphosphate Ribose (PMID 25440059)
- [arsenite results in decreased activity of PARP1 protein] which results in decreased chemical synthesis of Poly Adenosine Diphosphate Ribose (PMID 22387748)
- PARP1 protein mutant form affects the abundance of Poly Adenosine Diphosphate Ribose (PMID 27694308)
- PARP1 protein mutant form promotes the reaction [Hydrogen Peroxide results in increased abundance of Poly Adenosine Diphosphate Ribose] (PMID 27694308)
- PARP1 protein promotes the reaction [Camptothecin results in increased abundance of Poly Adenosine Diphosphate Ribose] (PMID 27694308)
- PARP1 protein promotes the reaction [Hydrogen Peroxide results in increased abundance of Poly Adenosine Diphosphate Ribose] (PMID 27694308)
- PARP1 protein results in increased chemical synthesis of Poly Adenosine Diphosphate Ribose (PMID 22387748)
- Poly Adenosine Diphosphate Ribose inhibits the reaction [PARP1 protein binds to Nucleic Acids, Nucleotides, and Nucleosides] (PMID 27694308)

Effects on cell and tissue processes:
- [Camptothecin results in increased positive regulation of NAD+ ADP-ribosyltransferase activity] which results in increased abundance of Poly Adenosine Diphosphate Ribose, in HeLa Cells (PMID 27694308)
- [Hydrogen Peroxide results in increased positive regulation of NAD+ ADP-ribosyltransferase activity] which results in increased abundance of Poly Adenosine Diphosphate Ribose, in HeLa Cells (PMID 27694308)
- [Hydrogen Peroxide results in increased positive regulation of NAD+ ADP-ribosyltransferase activity] which results in increased chemical synthesis of Poly Adenosine Diphosphate Ribose, in A549 Cells (PMID 15976037)
- [N-acetylsphingosine results in increased positive regulation of NAD+ ADP-ribosyltransferase activity] which results in increased abundance of Poly Adenosine Diphosphate Ribose, in Neural Stem Cells, Cell Line, Tumor (PMID 24420784)
- N-(oxo-5,6-dihydrophenanthridin-2-yl)-N,N-dimethylacetamide hydrochloride inhibits the reaction [[Hydrogen Peroxide results in increased positive regulation of NAD+ ADP-ribosyltransferase activity] which results in increased chemical synthesis of Poly Adenosine Diphosphate Ribose], in A549 Cells (PMID 15976037)
- [Silicon Dioxide results in increased positive regulation of NAD+ ADP-ribosyltransferase activity] which results in increased abundance of Poly Adenosine Diphosphate Ribose, in Keratinocytes, Cell Line (PMID 28757444)
- veliparib inhibits the reaction [[Hydrogen Peroxide results in increased positive regulation of NAD+ ADP-ribosyltransferase activity] which results in increased abundance of Poly Adenosine Diphosphate Ribose], in HeLa Cells (PMID 27694308)
